EC 2.4.1.162: aldose beta-D-fructosyltransferase (BRENDA)
Reaction: alpha-D-aldosyl1 beta-D-fructoside + D-aldose2 = D-aldose1 + alpha-D-aldosyl2 beta-D-fructoside
Class: Transferases > Glycosyltransferases > Hexosyltransferases
Synonyms: beta-fructofuranoside, acceptor (aldose) fructosyltransferase, beta-fructosyl transferase

Protein:
- Bacillus subtilis, Bacillus subtilis NCIB 11871, Bacillus subtilis NCIMB 11871 [Cheetham 1989, Gabrielczyk 2017a, Gabrielczyk 2017b]
- NCIB 11871, 11872, 11873; Bacillus subtilis [Rathbone 1985]
- NCIMB 11871; Bacillus subtilis, Bacillus subtilis 168 [Baciu 2004]
- previously Aerobacter levanicum; Erwinia sp. [Rathbone 1985]

Natural substrates and products:
- fructose donor + fructose acceptor -> D-aldose + D-aldosyl beta-D-fructoside (product: the products can act as acceptors for further reactions, leading to oligosaccharides or polysaccharides); Bacillus subtilis, Erwinia sp. [Rathbone 1985]

Substrates and products:
- when oligosaccharide acceptors are used, the acceptor activity decreases with increasing size, as in the homologous series maltose, maltotriose, maltotetrose, etc., reactivity also decreases with the size of the molecule in the homologous series sucrose, raffinose, stachyose, and verbascose, inulin and levan, and also levan that is partially hydrolysed with acid, do not act as donors, lactulose, isomaltulose, D-glucose-1-phosphate, methyl beta-D-glucoside, and D-xylulose are unreactive; Bacillus subtilis, Bacillus subtilis NCIB 11871 [Cheetham 1989]
- 1',6'-dichlorosucrose + fructose acceptor -> ? (1',6'-dichlorosucrose has some donor activity); Bacillus subtilis [Cheetham 1989]
- 6,1',6'-trichlorosucrose + fructose acceptor -> ? (6, 1',6'-trichlorosucrose has some donor activity); Bacillus subtilis, Bacillus subtilis NCIB 11871 [Cheetham 1989]
- 6-chlorosucrose + fructose acceptor -> ?; Bacillus subtilis, Bacillus subtilis NCIB 11871 [Cheetham 1989]
- 6-deoxy-D-glucose + sucrose -> 6-deoxysucrose + D-glucose; Bacillus subtilis [Rathbone 1985]
- 6-deoxysucrose + fructose acceptor -> ?; Bacillus subtilis, Bacillus subtilis NCIB 11871 [Cheetham 1989]
- alpha-D-galactopyranosyl-(1->6)-O-alpha-D-glucopyranosyl-(1->2)-D-fructofuranoside + sucrose -> alpha-D-galactopyranosyl-(1->6)-O-alpha-D-glucopyranoside + ?; Bacillus subtilis, Erwinia sp. [Rathbone 1985]
- D-glucose 6-benzoate + sucrose -> sucrose 6-benzoate + D-glucose; Bacillus subtilis [Rathbone 1985]
- D-sucrose + D-galactose 6-acetate -> D-glucose + beta-D-fructofuranosyl-(2,1)-D-6-O-acetyl-galactopyranoside; Bacillus subtilis [Cheetham 1989]
- D-sucrose + D-galactose 6-phosphate -> ?; Bacillus subtilis [Cheetham 1989]
- D-sucrose + D-gluconic acid -> D-glucose + beta-D-fructofuranosyl-(2,1)-D-gluconic acid; Bacillus subtilis [Cheetham 1989]
- fructose donor + fructose acceptor -> D-aldose + D-aldosyl beta-D-fructoside (the donor must be a beta-fructosyl ring attached to the anomeric carbon of an aldose by an 1, 2 link, acceptors can be monomeric or oligomeric hexoses or pentoses, no acceptors are inosital, 2-deoxyglucose, glucosamine); Bacillus subtilis, Erwinia sp. [Rathbone 1985]
- galactosucrose + fructose acceptor -> ?; Bacillus subtilis [Cheetham 1989]
- glucose 6-acetate + sucrose -> sucrose 6-acetate + D-glucose; Bacillus subtilis [Rathbone 1985]
- raffinose + D-xylose -> beta-D-fructofuranosyl-2,1-alpha-D-xylopyranoside + alpha-D-galactopyranosyl alpha-D-glucopyranoside; Bacillus subtilis [Cheetham 1989]
- raffinose + galactose -> beta-D-fructofuranosyl-2,1-D-galactopyranoside + alpha-D-galactopyranosyl alpha-D-glucopyranoside; Bacillus subtilis [Rathbone 1985]
- raffinose + xylose -> beta-D-fructofuranosyl-2,1-alpha-D-xylopyranoside + alpha-D-galactopyranosyl alpha-D-glucopyranoside; Bacillus subtilis [Rathbone 1985]
- stachyose + fructose acceptor -> ?; Bacillus subtilis [Cheetham 1989]
- sucrose + 1-thio-D-glucose -> ?; Bacillus subtilis [Cheetham 1989]
- sucrose + 3-O-methyl alpha-D-glucose -> D-glucose + beta-D-fructofuranosyl-(2->1)-3-O-methyl-alpha-D-glucopyranoside; Bacillus subtilis, Erwinia sp. [Rathbone 1985]
- sucrose + 3-O-methyl-D-glucose -> D-glucose + beta-D-fructofuranosyl-(2,1)-3-O-methyl-D-glucoside; Bacillus subtilis [Cheetham 1989]
- sucrose + 3-O-methyl-D-glucose -> D-glucose + beta-D-fructofuranosyl-(2->1)-3-O-methyl-D-glucopyranoside; Bacillus subtilis, Erwinia sp. [Rathbone 1985]
- sucrose + 4-chloro-4-deoxy-D-galactose -> D-glucose + beta-D-fructofuranosyl-(2->1)-4-deoxy-4-chloro-D-galactopyranoside; Bacillus subtilis, Erwinia sp. [Rathbone 1985]
- sucrose + 4-chloro-4-deoxy-D-glucose 6-acetate -> D-glucose + beta-D-fructofuranosyl-(2->1)-4-chloro-4-deoxy-D-glucopyranoside 6-acetate; Bacillus subtilis, Erwinia sp. [Rathbone 1985]
- sucrose + 4-chloro-D-galactose -> ?; Bacillus subtilis [Cheetham 1989]
- sucrose + 5-thio-D-glucose -> ?; Bacillus subtilis [Cheetham 1989]
- sucrose + 6-chloro-6-deoxy-D-glucose -> D-glucose + beta-D-fructofuranosyl-(2,1)-6-chloro-6-deoxy-D-glucoside; Bacillus subtilis [Cheetham 1989]
- sucrose + 6-chloro-6-deoxy-D-glucose -> D-glucose + beta-D-fructofuranosyl-(2->1)-6-chloro-6-deoxy-D-glucoside; Bacillus subtilis, Erwinia sp. [Rathbone 1985]
- sucrose + 6-deoxy-D-glucose -> 6-deoxysucrose + D-glucose; Bacillus subtilis [Cheetham 1989]
- sucrose + 6-deoxy-D-glucose -> D-glucose + beta-D-fructofuranosyl-(2->1)-6-deoxy-D-glucoside; Bacillus subtilis, Erwinia sp. [Rathbone 1985]
- sucrose + 6-O-benzyl-D-glucose -> D-glucose + beta-D-fructofuranosyl-(2,1)-6-O-benzyl-D-glucoside; Bacillus subtilis [Cheetham 1989]
- sucrose + 6-O-benzyl-D-glucose -> D-glucose + beta-D-fructofuranosyl-(2->1)-6-O-benzyl-D-glucoside; Bacillus subtilis, Erwinia sp. [Rathbone 1985]
- sucrose + 6-O-methyl-D-galactose -> D-glucose + beta-D-fructofuranosyl-(2,1)-6-O-methyl-D-galactoside; Bacillus subtilis [Cheetham 1989]
- sucrose + 6-O-methyl-D-galactose -> D-glucose + beta-D-fructofuranosyl-(2->1)-6-O-methyl-D-galactoside; Bacillus subtilis, Erwinia sp. [Rathbone 1985]
- sucrose + 6-O-methyl-D-glucose -> D-glucose + beta-D-fructofuranosyl-(2,1)-6-O-methyl-D-glucoside; Bacillus subtilis [Cheetham 1989]
- sucrose + 6-O-methyl-D-glucose -> D-glucose + beta-D-fructofuranosyl-(2->1)--6-O-methyl-D-glucoside; Bacillus subtilis, Erwinia sp. [Rathbone 1985]
- sucrose + cellobiose -> D-glucose + beta-D-fructofuranosyl-(2,1)-cellobioside; Bacillus subtilis [Cheetham 1989]
- sucrose + cellobiose -> D-glucose + beta-D-fructofuranosyl-(2->1)-cellobioside; Bacillus subtilis, Erwinia sp. [Rathbone 1985]
- sucrose + D-arabinose -> D-glucose + beta-D-fructofuranosyl-(2,1)-D-arabinoside; Bacillus subtilis [Cheetham 1989]
- sucrose + D-arabinose -> D-glucose + beta-D-fructofuranosyl-(2->1)-D-arabinoside; Bacillus subtilis, Erwinia sp. [Rathbone 1985]
- sucrose + D-fucose -> D-glucose + beta-D-fructofuranosyl-(2,1)-D-fucoside; Bacillus subtilis [Cheetham 1989]
- sucrose + D-galactose -> beta-D-fructofuranosyl-2,1-D-galactopyranoside + D-glucose; Bacillus subtilis [Rathbone 1985]
- sucrose + D-galactose -> D-glucose + beta-D-fructofuranosyl-(2,1)-D-galactopyranoside; Bacillus subtilis [Cheetham 1989]
- sucrose + D-galactose -> D-glucose + beta-D-fructofuranosyl-(2->1)-D-galactopyranoside; Bacillus subtilis, Erwinia sp. [Rathbone 1985]
- sucrose + D-galactose -> galactosylfructoside + D-glucose; Bacillus subtilis, Bacillus subtilis 168 [Baciu 2004]
- sucrose + D-galactose 6-acetate -> D-glucose + beta-D-fructofuranosyl-(2->1)-D-6-O-acetyl-galactopyranoside; Bacillus subtilis, Erwinia sp. [Rathbone 1985]
- sucrose + D-gluconic acid -> D-glucose + beta-D-fructofuranosyl-(2->1)-D-gluconic acid; Bacillus subtilis, Erwinia sp. [Rathbone 1985]
- sucrose + D-glucose 6-acetate -> D-glucose + beta-D-fructofuranosyl-(2->1)-6-O-acetyl-D-glucoside; Bacillus subtilis, Erwinia sp. [Rathbone 1985]
- sucrose + D-glucose 6-acetate -> sucrose 6-acetate + D-glucose; Bacillus subtilis [Cheetham 1989]
- sucrose + D-glucose 6-phosphate -> D-glucose + beta-D-fructofuranosyl-(2->1)-D-glucopyranoside 6-phosphate; Bacillus subtilis, Erwinia sp. [Rathbone 1985]
- sucrose + D-glucose 6-phosphate -> sucrose 6-phosphate + D-glucose; Bacillus subtilis [Cheetham 1989]
- sucrose + D-glycero-D-galactoheptose -> D-glucose + ?; Bacillus subtilis, Erwinia sp. [Rathbone 1985]
- sucrose + D-lactose -> D-glucose + beta-D-fructofuranosyl-(2,1)-D-lactoside; Bacillus subtilis [Cheetham 1989]
- sucrose + D-lyxose -> D-glucose + beta-D-fructofuranosyl-(2,1)-D-lyxoside; Bacillus subtilis [Cheetham 1989]
- sucrose + D-maltose -> D-glucose + beta-D-fructofuranosyl-(2,1)-D-maltoside; Bacillus subtilis [Cheetham 1989]
- sucrose + D-mannose -> D-glucose + beta-D-fructofuranosyl-(2,1)-D-mannopyranoside; Bacillus subtilis [Cheetham 1989]
- sucrose + D-mannose -> D-glucose + beta-D-fructofuranosyl-(2->1)-D-mannopyranoside; Bacillus subtilis, Erwinia sp. [Rathbone 1985]
- sucrose + D-ribose -> D-glucose + beta-D-fructofuranosyl-(2,1)-D-riboside; Bacillus subtilis [Cheetham 1989]
- sucrose + D-ribose -> D-glucose + beta-D-fructofuranosyl-(2->1)-D-riboside; Bacillus subtilis, Erwinia sp. [Rathbone 1985]
- sucrose + D-xylose -> D-glucose + beta-D-fructofuranosyl-(2,1)-alpha-D-xylopyranoside; Bacillus subtilis [Cheetham 1989]
- sucrose + D-xylose -> D-glucose + beta-D-fructofuranosyl-(2->1)-alpha-D-xylopyranoside; Bacillus subtilis, Erwinia sp. [Rathbone 1985]
- sucrose + D-xylose -> D-glucose + beta-D-fructofuranosyl-2,1-alpha-D-xylopyranoside; Bacillus subtilis [Cheetham 1989]
- sucrose + ethanol -> D-glucose + 2-O-ethyl-beta-D-fructofuranose; Bacillus subtilis, Erwinia sp. [Rathbone 1985]
- sucrose + ethyl maltol -> ?; Bacillus subtilis [Cheetham 1989]
- sucrose + glycerol -> ?; Bacillus subtilis [Cheetham 1989]
- sucrose + glycerol -> D-glucose + ?; Bacillus subtilis, Erwinia sp. [Rathbone 1985]
- sucrose + isomaltose -> D-glucose + beta-D-fructofuranosyl-(2,1)-isomaltoside; Bacillus subtilis [Cheetham 1989]
- sucrose + isomaltose -> D-glucose + beta-D-fructofuranosyl-(2->1)-isomaltoside; Bacillus subtilis, Erwinia sp. [Rathbone 1985]
- sucrose + L-arabinose -> D-glucose + beta-D-fructofuranosyl-(2,1)-L-arabinoside; Bacillus subtilis [Cheetham 1989]
- sucrose + L-arabinose -> D-glucose + beta-D-fructofuranosyl-(2->1)-L-arabinoside; Bacillus subtilis, Erwinia sp. [Rathbone 1985]
- sucrose + L-fucose -> D-glucose + beta-D-fructofuranosyl-(2->1)-L-fucoside; Bacillus subtilis, Erwinia sp. [Rathbone 1985]
- sucrose + L-rhamnose -> D-glucose + beta-D-fructofuranosyl-(2,1)-L-rhamnoside; Bacillus subtilis [Cheetham 1989]
- sucrose + L-rhamnose -> D-glucose + beta-D-fructofuranosyl-(2->1)-L-rhamnoside; Bacillus subtilis, Erwinia sp. [Rathbone 1985]
- sucrose + L-sorbose -> ?; Bacillus subtilis [Cheetham 1989]
- sucrose + lactose -> D-glucose + beta-D-fructofuranosyl-(2->1)-lactoside; Bacillus subtilis, Erwinia sp. [Rathbone 1985]
- sucrose + lyxose -> D-glucose + beta-D-fructofuranosyl-(2->1)-lyxoside; Bacillus subtilis, Erwinia sp. [Rathbone 1985]
- sucrose + maltohexaose -> D-glucose + beta-D-fructofuranosyl-(2,1)-maltohexaoside; Bacillus subtilis [Cheetham 1989]
- sucrose + maltohexaose -> D-glucose + beta-D-fructofuranosyl-(2->1)-maltohexaoside; Bacillus subtilis, Erwinia sp. [Rathbone 1985]
- sucrose + maltol -> ?; Bacillus subtilis [Cheetham 1989]
- sucrose + maltopentaose -> D-glucose + beta-D-fructofuranosyl-(2,1)-maltopentaoside; Bacillus subtilis [Cheetham 1989]
- sucrose + maltopentaose -> D-glucose + beta-D-fructofuranosyl-(2->1)-maltopentaoside; Bacillus subtilis, Erwinia sp. [Rathbone 1985]
- sucrose + maltose -> D-glucose + beta-D-fructofuranosyl-(2->1)-maltoside; Bacillus subtilis, Erwinia sp. [Rathbone 1985]
- sucrose + maltotetraose -> D-glucose + beta-D-fructofuranosyl-(2,1)-maltotetraoside; Bacillus subtilis [Cheetham 1989]
- sucrose + maltotriose -> D-glucose + beta-D-fructofuranosyl-(2->1)-maltotrioside; Bacillus subtilis, Erwinia sp. [Rathbone 1985]
- sucrose + maltulose -> ?; Bacillus subtilis [Cheetham 1989]
- sucrose + melibiose -> D-glucose + beta-D-fructofuranosyl-(2,1)-mellibioside; Bacillus subtilis [Cheetham 1989]
- sucrose + melibiose -> D-glucose + beta-D-fructofuranosyl-(2->1)-melibioside; Bacillus subtilis, Erwinia sp. [Rathbone 1985]
- sucrose + sorbose -> D-glucose + ?; Bacillus subtilis, Erwinia sp. [Rathbone 1985]
- sucrose + xylitol -> ?; Bacillus subtilis, Bacillus subtilis NCIB 11871 [Cheetham 1989]
- sucrose + xylitol -> D-glucose + beta-D-fructofuranosyl-(2->1)-xylitol; Bacillus subtilis, Erwinia sp. [Rathbone 1985]
- sucrose + xylose -> beta-D-fructofuranosyl-2,1-alpha-D-xylopyranoside + D-glucose; Bacillus subtilis [Rathbone 1985]
- sucrose 6-acetate + fructose acceptor -> ?; Bacillus subtilis [Cheetham 1989]
- verbascose + fructose acceptor -> ?; Bacillus subtilis [Cheetham 1989]
- xylosucrose + fructose acceptor -> ?; Bacillus subtilis [Cheetham 1989]

Metals and ions:
- no requirement for metal ions; Bacillus subtilis [Cheetham 1989]

Activators (+):
- the fructosyl transferase is unaffected by anionic, cationic, or nonionic detergents such as SDS, cetyltrimethylammonium bromide, and Triton X-100; Bacillus subtilis [Cheetham 1989]
- sucrose (the fructosyl transferase activity in strain NCIB 11871 is induced only by sucrose, other sugars tested as inducers (glucose, fructose, maltose, and cellobiose) are ineffective); Bacillus subtilis [Cheetham 1989]

Inhibitors (-):
- p-hydroxymercuribenzoate does not affect fructosyl transferase activity, the fructosyl transferase is completely resistant to endogenous proteases and to trypsin; Bacillus subtilis [Cheetham 1989]
- D-glucose; Bacillus subtilis [Cheetham 1989]
- D-mellibiose; Bacillus subtilis [Cheetham 1989]

KM:
- 200 mM for sucrose (strain NCIB 11871); Bacillus subtilis [Rathbone 1985]
- 700 mM for sucrose (using D-xylose as the acceptor sugar, at pH 5.4 and 30°C); Bacillus subtilis [Cheetham 1989]

Specific activity:
- the purified enzyme is concentrated 33fold and has an activity of 32 nmol/ml/min; Bacillus subtilis [Cheetham 1989]

Localisation:
- extracellular; Bacillus subtilis, Erwinia sp. [Rathbone 1985]

Subunits:
- monomer (1 * 51620, sequence calculation and SDS-PAGE); Bacillus subtilis [Gabrielczyk 2017a, Gabrielczyk 2017b]

pH optimum:
- 5; Bacillus subtilis [Cheetham 1989]
- 5.4-6; Bacillus subtilis [Rathbone 1985]

Temperature optimum:
- 30 °C; Bacillus subtilis [Rathbone 1985]
- 37 °C (assay at); Bacillus subtilis [Gabrielczyk 2017a]
- 50 °C; Bacillus subtilis [Baciu 2004]

pI:
- 5.75 (sequence calculation); Bacillus subtilis [Gabrielczyk 2017b]

Thermal stability:
- 40 °C (the enzyme is stable up to 40°C); Bacillus subtilis [Cheetham 1989]
- 45 °C (stable at least 20 min); Bacillus subtilis, Erwinia sp. [Rathbone 1985]

Cloning:
- recombinant expression of C-terminally Strep-tagged enzyme in Escherichia coli strain BL21(DE3) Rosetta in inclusion bodies; Bacillus subtilis [Gabrielczyk 2017a, Gabrielczyk 2017b]

Purification:
- ammonium sulfate precipitation, DEAE-52 cellulose column chromatography, and Mono Q column chromatography; Bacillus subtilis [Cheetham 1989]
- recombinant reatures soluble C-terminally Strep-tagged enzyme from Escherichia coli strain BL21(DE3) Rosetta inclusion bodies by Strep-Tactin affinity chromatography and dialysis; Bacillus subtilis [Gabrielczyk 2017b]
- recombinant soluble C-terminally Strep-tagged enzyme from Escherichia coli strain BL21 (DE3) Rosetta inclusion bodies by Strep-Tactin affinity chromatography and dialysis; Bacillus subtilis [Gabrielczyk 2017a]

Renaturation:
- recombinant C-terminally Strep-tagged enzyme from Escherichia coli strain BL21(DE3) Rosetta inclusion bodies by ion exchange chromatography and dialysis, method optimization and evaluation of renaturation, overview. Conventional anion exchangers with gel matrix structure enhance refolding performance by about 43% with final protein concentration of 9 mg/ml and yield improvement is strictly linear dependent on the mass ratio of resins to protein, purolite ion exchange resins are then employed. With the applied setup refolded protein is self-eluted from resin due to pH and salt concentration shift during dialysis. Macroporous resins and gel filtration media show a negative effect on refolding yields; Bacillus subtilis [Gabrielczyk 2017b]
- recombinant C-terminally Strep-tagged enzyme from Escherichia coli strain BL21(DE3) Rosetta inclusion bodies, method optimization and evaluation of a cost effective renaturation, detailed overview. The enzyme is solubilized from batch sample by detergent buffer containing 1 M urea, 0.1 M Tris, 25 mM deoxycholate, and 1% v/v IGEPAL CA-630. Refolding is done by batchwise or continuous exchange of dialysis buffer with cellulose membrane, over a period of 48 h and a buffer to sample volume ratio of 100:1 at 4°C, batch dialysis. Mild solubilization at low urea concentration (2 M) and high pH (pH 12) does not improve the recovery of protein from inclusion bodies. Phosphate buffers exhibit above-average activity yield of 1022 U/ml; Bacillus subtilis [Gabrielczyk 2017a]

Names used:
- beta-fructofuranoside, acceptor (aldose) fructosyltransferase; Bacillus subtilis [Cheetham 1989]
- beta-fructosyl transferase; Bacillus subtilis [Cheetham 1989]
- fructosyltransferase; Bacillus subtilis [Gabrielczyk 2017a, Gabrielczyk 2017b]
- FTF; Bacillus subtilis [Gabrielczyk 2017a, Gabrielczyk 2017b]

References:
[Rathbone 1985] Rathbone, E.B.; Hacking, A.J.; Cheetham, P.S.J. Trihalo-trideoxy galactosucrose compounds (1985), UK Patent Application, GB21, 45080 A.
[Baciu 2004] Baciu, I.E.; Joerdening, H.J.; Seibel, J.; Buchholz, K. Investigations of the transfructosylation reaction by fructosyltransferase from B. subtilis NCIMB 11871 for the synthesis of the sucrose analogue galactosyl-fructoside (2004), J. Biotechnol., 116, 347-357.
[Cheetham 1989] Cheetham, P.S.; Hacking, A.J.; Vlitos, M. Synthesis of novel disaccharides by a newly isolated fructosyl transferase from Bacillus subtilis (1989), Enzyme Microb. Technol., 11, 212-219.
[Gabrielczyk 2017a] Gabrielczyk, J.; Kluitmann, J.; Dammeyer, T.; Joerdening, H.J. Effects of ionic strength on inclusion body refolding at high concentration (2017), Protein Expr. Purif., 130, 100-106 .
[Gabrielczyk 2017b] Gabrielczyk, J.; Joerdening, H.J. Ion exchange resins as additives for efficient protein refolding by dialysis (2017), Protein Expr. Purif., 133, 35-40 .